MNXR198108: 3-phenylpropanoate dioxygenase

Reaction: NADH (MNXM10) + (E)-cinnamate (MNXM1371727) + H(+) (MNXM1) + O2 (MNXM735438) = (E)-3-[(5R,6S)-5,6-dihydroxycyclohexa-1,3-dienyl]acrylate (MNXM1371275) + NAD(+) (MNXM8)
Mass and charge balanced.
EC numbers: 1.14.12.19 (3-phenylpropanoate dioxygenase)

The same reaction in each source database:
- MetaCyc RXN-12072: trans-cinnamate + NADH + dioxygen + H+ => (2E)-3-(5,6-dihydroxycyclohexa-1,3-dien-1-yl)prop-2-enoate + NAD+
